# Cellohexaose
KEGG compound C06217

Properties
Formula: C36H62O31
Exact mass: 990.3275
Mol weight: 990.86

Reactions
Celloheptaose + H2O <=> Cellohexaose + D-Glucose (R05141, EC 3.2.1.74)
Cellohexaose + H2O <=> Cellopentaose + D-Glucose (R05142, EC 3.2.1.74)

Comment
Same as: G01967

Cross-references
PubChem: 8463
PDB-CCD: CE6[PDBj]
